Organism: Mus musculus
Source: CORUM 5.0

Subunits:
1. Drg1
2. Zc3h15

Complex: Drg1-Zc3h15 complex